CaMKK2
Rattus norvegicus, iPTMnet

Note: the organism is that of the substrates

Substrates (phosphorylation sites) (3):
- Camk1 (calcium/calmodulin-dependent protein kinase I): T177 (UniProt); PMID 8631893
- Prkaa1 (protein kinase AMP-activated catalytic subunit alpha 1): T183 (UniProt); PMID 14511394
- Prkaa2 (protein kinase AMP-activated catalytic subunit alpha 2): T172 (UniProt); PMID 14511394
